Cifenline (USAN)
KEGG drug D03492
Also called: Cibenzoline (INN)

[Properties]
  Formula: C18H18N2
  Exact mass: 262.1470
  Mol weight: 262.35

[Efficacy]
  Antiarrhythmic, Sodium channel blocker

[Targets]
  SCN1A
  SCN2A
  SCN3A
  SCN4A
  SCN5A
  SCN8A
  SCN9A
  SCN10A
  SCN11A

[Pathways of the targets]
  Adrenergic signaling in cardiomyocytes (hsa04261)
  Dopaminergic synapse (hsa04728)

[Metabolism]
  Enzyme: CYP2D6, CYP3A4

[Class]
  Cardiovascular agent
  DG01653  Antiarrhythmics
  DG01652  Class I antiarrhythmic agent
  DG01649  Class Ia antiarrhythmic agent
  Metabolizing enzyme substrate
  DG01644  CYP2D6 substrate
  DG01633  CYP3A/CYP3A4 substrate
  DG02913  CYP3A4 substrate

[Classification]
  Anatomical Therapeutic Chemical (ATC) classification > C CARDIOVASCULAR SYSTEM > C01 CARDIAC THERAPY > C01B ANTIARRHYTHMICS, CLASS I AND III > C01BG Other antiarrhythmics, class I and III > C01BG07 Cibenzoline
  Drug groups > Cardiovascular agent > DG01653  Antiarrhythmics > DG01652  Class I antiarrhythmic agent > DG01649  Class Ia antiarrhythmic agent > DG00209  Cibenzoline
  Drug groups > Metabolizing enzyme substrate > DG01644  CYP2D6 substrate > DG00209  Cibenzoline
  Drug groups > Metabolizing enzyme substrate > DG01633  CYP3A/CYP3A4 substrate > DG02913  CYP3A4 substrate > DG00209  Cibenzoline
  Target-based classification of drugs > Ion channels > Voltage-gated ion channels > Sodium channels > SCN1A
  Target-based classification of drugs > Ion channels > Voltage-gated ion channels > Sodium channels > SCN2A
  Target-based classification of drugs > Ion channels > Voltage-gated ion channels > Sodium channels > SCN3A
  Target-based classification of drugs > Ion channels > Voltage-gated ion channels > Sodium channels > SCN4A
  Target-based classification of drugs > Ion channels > Voltage-gated ion channels > Sodium channels > SCN5A
  Target-based classification of drugs > Ion channels > Voltage-gated ion channels > Sodium channels > SCN8A
  Target-based classification of drugs > Ion channels > Voltage-gated ion channels > Sodium channels > SCN9A
  Target-based classification of drugs > Ion channels > Voltage-gated ion channels > Sodium channels > SCN10A
  Target-based classification of drugs > Ion channels > Voltage-gated ion channels > Sodium channels > SCN11A
  Drug metabolizing enzymes and transporters [br08309.html] > Drug metabolizing enzymes

[Comment]
  ATC code: C01BG07
  Chemical structure group: DG00209
  Product (DG00209): D01455<JP>

[Cross-references]
  CAS: 53267-01-9
  PubChem: 17397628
  LigandBox: D03492
  J-GLOBAL: J10.744A
